Pathway involved in crosstalk among diverse pathways putatively functional in disease responses of Tomato-Scleretonia interaction
Proteometabolomic Study of Compatible Interaction in Tomato Fruit Challenged with Sclerotinia rolfsii Illustrates Novel Protein Network during Disease Progression. Sudip Ghosh, et al. Front Plant Sci. 2016;7:1034. PMC4960257, F7

Pathway involved in crosstalk among diverse pathways putatively functional in disease responses of Tomato-Scleretonia interaction. Proteins identified in this study are indicated in the yellow boxes. Green circles represent metabolites up-regulated, and orange circles indicate down-regulated metabolites. The graphs are representative of the abundance pattern of individual protein, and the number shown below indicates the protein identification number. LEA, late embryogenesis abundant protein; S-AHC, S- adenosylhomocysteinase; APx, PGK, phosphoglycerate kinase; PP, pyrophosphatase; NO, nitric oxide; MtP, mitochondrial peptidase; C-I HSP, C-II HSP, GST, glutathione S-transferase; ACC, ROS, reactive oxygen species; β-FF, beta-fructofuranosidase; GAPDH, MDH, IMS, 2-isopropyl malate synthase; CA, carbonic anhydrase; FP, KARI, ketole acid reductase isomaerase; PGD, phosphoglycerate dehydrogenase; PGK, Prx, LGY, lactoyl glutathione lyase; AOD, acetylornithine deacetylase; LAP, leucyl amino peptidase.
